Signaling network of drug-induced glioma differentiation
Stochastic modeling suggests that noise reduces differentiation efficiency by inducing a heterogeneous drug response in glioma differentiation therapy. Xiaoqiang Sun, et al. BMC Syst Biol. 2016;10:73. PMC4982223, F1

Signaling network of drug-induced glioma differentiation. Signaling pathways involved in the regulation of glioma differentiation during glioma differentiation. Elevation of cAMP level by cholera toxin (CT), can induce glioma cell differentiation, which is mediated by CREB phosphorylation at Ser-133 in a PKA dependent manner []. cAMP/PKA signaling can also inhibit the PI3K/AKT pathway, leading to activation of the downstream molecule GSK-3β and subsequent degradation of cyclin D1 []. Additionally, the IL-6/JAK2/STAT3 pathway, which is activated by increased cAMP levels, is also involved in glioma cell differentiation []. Glial fibrillary acidic protein (GFAP) is used as a reliable marker for evaluating the differentiation of glioma cells

Possible Homo sapiens genes, matched automatically to the figure's text: JAK2, STAT3, CCND1, GFAP
